The Channel-forming Colicin (Colicin) Family (TC 1.C.1)
=======================================================

Transporter Classification Database family. Class 1: Channels/Pores; subclass 1.C: Pore-Forming Toxins (Proteins and Peptides).

Colicins are plasmid-encoded bacteriocins which are produced by E. coli and other enteric bacteria. They exert a lethal effect on other bacteria including E. coli strains that lack the Col plasmid. The proteins bind to a cell surface receptor and are transported into the periplasm via an energy-dependent process involving a TonB- or a TolA-dependent heterooligomeric protein complex (TC #10.6). Some colicins kill their target cell by inserting into the cytoplasmic membrane where they form voltage-sensitive (trans-negative) channels that depolarize and deenergize the cell, and thereby kill it. Among these channel-forming colicins are the well-characterized homologous colicins E1, Ia, Ib, A, B, N and K. These channels transport about 107 ions per channel-second in 1 M NaCl. This ion flux rate can depolarize E. coli since its H pump rate is approximately 106 H+/cell-sec.

Examples of colicins according to their grouping and target

From: The “Cins” of Our Fathers: Rejuvenated Interest in Colicins to Combat Drug Resistance

Activity

Pore-forming

DNase

tRNase

rRNase

Inhibition of peptidoglycan biosynthesis

Group A

(Uses the Tol System for Translocation)

Colicin A

(de Zwaig, 1969)

Colicin E1 (Feingold, 1970)

Colicin K (Plate & Luria, 1972)

Colicin N (Vetter, 1998)

Colicin S4 (Roy & Riley, 2019)

Colicin U (Smajs et al., 1997)

Colicin 28b (Ferrer et al., 1996)

Colicin E2 (Schaller & Nomura, 1976)

Colicin E7 (Šmarda et al., 1988)

Colicin E8 (Šmarda & Vrbická, 1990)

Colicin E9 (Mosbahi et al., 2002)

Colicin E5 (Masaki & Ogawa, 2002)

Colicin E3 (Boon, 1972)

Colicin E4 (Šmarda et al., 1988)

Colicin E6 (Šmarda et al., 1988)

Cloacin DF13

(De Graaf et al., 1973)

Group B

(Uses the Ton System for Translocation)

Colicin B (Arima et al., 1968)

Colicin Ia (Tokuda & Konisky, 1978)

Colicin Ib (Weaver et al., 1981)

Colicin 5 (Yang et al., 2007)

Colicin 10 (Pilsl & Braun, 1995)

Colicin D (Masaki & Ogawa, 2002)

Colicin M (Chérier et al., 2021)

Colicins E1, Ia and A are 500-700 amino acyl residues in length and exhibit three domains: an N-terminal translocation domain, a central receptor domain and a C-terminal channel (C) domain. The C domain is generally about 150-180 residues long. That of colicin A has been crystallized and its structure determined to 2.4 Å resolution. It consists of 10 α-helices, two of which (helices 8 and 9) are strongly hydrophobic and insert into the membrane. These two helices comprise a helical hair pin which is the primary attachment site for insertion into the membrane. It is also the site of interaction with the colicin A immunity protein (Nardi et al., 2001). The colicin A channel has been reported to be selective for protons over other cations (and anions) by many orders of magnitude (Slatin et al., 2008).

The 3-D structures of the soluble colicin A (TC #1.C.1.3.1), B (TC #1.C.1.3.2), N (TC #1.C.1.3.3) and E1 (TC #1.C.1.2.2) have been reported at ~2.5 Å resolution (Hilsenbeck et al., 2004; Wormald et al., 1990; Zakharov and Cramer, 2002). Colicin B recognizes the FepA outer membrane receptor (TC #1.B.14.1.1) and gains access to the cytoplasmic membrane via a TonB-dependent mechanism. Unlike colicin Ia, colicin B does not have clearly delineated receptor-binding and translocation domains, but the C-terminal pore-forming domain is distinct and connected to the N-terminal domain by a long (74 Å) helix. The pore-forming domain consists of 10 α-helices arranged in a bundle like other colicins (Hilsenbeck et al., 2004). In fact, only this C-terminal domain is well conserved with the other colicins. The structures of colicin A, B, N, Ia and E1 are similar (White et al., 2006; Zakharov et al., 2002). These structures suggest that a key to their pore-forming ability are the two distinct hydrophobic helices that create a membranespanning hairpin upon bilayer association (Malenbaum et al., 1998; Shin et al., 1993; Song and Cramer, 1991). This feature of the colicin structure is also seen in the mammalian intracellular apoptotic regulators Bcl-2, Bcl-XL, Bax, and Bid, proteins known to create pores upon association with the mitochondrial or endoplasmic reticulum membranes.

Colicin E1 has been well studied with respect to its insertion into the cytoplasmic membrane of E. coli. Initially, the receptor-binding domain interacts with the vitamin B12 receptor of target E. coli cells. Following recognition, the translocation domain associates with the trimeric tolA gene product, which permits the translocation of the unfolded colicin E1 across the outer membrane and into the periplasm. From the periplasm, the channel domain undergoes a conformational change to an insertion-competent state and then inserts spontaneously into the cytoplasmic membrane of the host cell, forming a precursor of the open ion channel. The channel opens upon imposition of a trans-negative membrane potential, and the newly created pore allows escape of Na+, K+ and H+. As the bacterial cell tries to equilibrate the ion concentration using the Na+/K+-ATPase, cellular ATP reserves are rapidly depleted and cannot be replenished sufficiently so that cell death ensues (White et al., 2006). The channel allows the passage of monovalent ions, resulting in the dissipation of the cationic gradients (H+, K+ and Na+) of the target cell, causing depolarization of the cytoplasmic membrane.

If the cell is energized, the colicin A opens. According to one model, helices C5 and C6 insert into the membrane, and these two helices together with C8 and C9 comprise the channel. However, the channel is estimated to be 6-9 Å in diameter, and a channel as large as 9 Å may require the participation of six or more helices. Some experimental evidence suggests that a large portion of the C-domain is translocated across the bilayer of the membrane when the channel opens. Thus, channel opening and closing in response to the membrane potential is believed to involve a major rearrangement of the protein with several of the amphipathic helices localized to the outer surface of the membrane in the closed state but inserted in the bilayer in the open state.

Gating of colicin channels involves structural rearrangements rather than transfer of ~70 residues of the pore-forming domain across the membrane. Translocation does not depend on multimerization of the channel forming domain. When hydrophilic proteins are inserted into the translocation segment of colicin A, they are translocated to the trans side of the bilayer where they are functional. Therefore, colicin channels have a general protein translocation function (Slatin et al., 2002).

The channel-forming domain of colicin Ia has recently been shown to be homologous (46%) to an otherwise dissimilar protein, Pyocin S5 of Pseudomonas aeruginosa. This fact thus suggests (1) that colicin-like pore formers may be widespread, and (2) that domain shuffling has occurred during the evolution of these proteins (Parret and DeMot, 2000). Each pyocins contains an N-terminal receptor-binding domain, a translocation domain that transports the pyocin across the membrane, and a C-terminal DNase (or other catalytic functional domain) that can kill the cell (Ghequire and Öztürk 2018).

Bacterial toxins commonly translocate cytotoxic enzymes into cells using channel-forming subunits or domains as conduits. The small cytotoxic endonuclease domain from the bacterial toxin colicin E9 (E9 DNase) shows nonvoltaage-gated channel-forming activity in planar lipid bilayers that is linked to toxin translocation into cells (Mosbahi et al., 2002). A disulfide bond engineered into the DNase abolished channel activity and colicin toxicity but left endonuclease activity unaffected; NMR experiments suggest decreased conformational flexibility as the likely reason for these alterations. Concomitant with the reduction of the disulfide bond is the restoration of conformational flexibility, DNase channel activity and colicin toxicity. Thus, endonuclease domains of colicins may mediate their own translocation across the bacterial inner membrane through an intrinsic channel activity that is dependent on structural plasticity in the protein. E9 is homologous to colicin B (TC #1.C.1.3.2) in a 160 aa region (residues 130-290) in both proteins.

Colicins kill Escherichia coli after translocation across the outer membrane. Colicin N displays an unusual simple translocation pathway, using the outer membrane protein F (OmpF) as both receptor and translocator. In 2D crystals, colicin is found outside the porin trimer, suggesting that translocation may occur at the protein-lipid interface (Baboolal et al., 2008). Colicin N binding to OmpF displaces OmpF-bound LPS. The N-terminal helix of the pore-forming domain, which is not required for pore formation, rearranges and binds to OmpF. The data indicate that colicin is closely associated with the OmpF-lipid interface, providing evidence that this peripheral pathway may play a role in colicin transmembrane transport.

The channel formed by colicin A in planar lipid bilayers has an outsized selectivity for protons compared to any other ion, even though it allows large ions, such as tetraethylammonium, to permeate readily. Manipulations that interfere with ionic conduction, such as replacing some of the water in the pore with a nonelectrolyte, reduce the proton current along with the ionic current. The 10-helix channel-forming domains of colicins Ia and E1 are structurally homologous to that of colicin A but do not select so remarkably for protons. Slatin et al. (2010) found that selectivity is localized to the five C-terminal helices of colicin A.

The generalized reaction catalyzed by the channel-forming colicins is:

Ions (in) ions (out)